N-Acetyl-L-citrulline (cpd11209) in ModelSEED biochemistry

formula C8H14N3O4, charge -1, mass 216.0; SMILES CC(=O)N[C@@H](CCCNC(N)=O)C(=O)[O-]; InChIKey WMQMIOYQXNRROC-LURJTMIESA-M

Synonyms: (2S)-2-acetamido-5-(carbamoylamino)pentanoate; N(2)-acetyl-L-citrulline; N(2)-acetyl-N(5)-carbamoyl-L-ornithinate; N5-acetylcarbamoyl-L-ornithine; acetyl-citrulline

KEGG C15532; MetaCyc CPD-7224; ChEBI 58765

Formed in:
- Carbamoylphosphate + N-Acetylornithine <=> Phosphate + H+ + N-Acetyl-L-citrulline (rxn05012, EC 2.1.3.9)
Consumed in:
- H2O + N-Acetyl-L-citrulline <=> Acetate + Citrulline (rxn15972, EC 3.5.1.16)